Reaction: L-tryptophan:oxygen 2,3-oxidoreductase (decyclizing)
KEGG reaction R00678

Equation
L-Tryptophan + Oxygen <=> L-Formylkynurenine

Compounds
- Oxygen (C00007, O2)
- L-Tryptophan (C00078, C11H12N2O2)
- L-Formylkynurenine (C02700, C11H12N2O4)

Substrate-product pairs
- L-Tryptophan / L-Formylkynurenine (RC00356)

Pathways
- Tryptophan metabolism (map00380)
- Metabolic pathways (map01100)
- Biosynthesis of cofactors (map01240)

Modules
- Tryptophan metabolism, tryptophan => kynurenine => 2-aminomuconate (M00038)
- NAD biosynthesis, tryptophan => quinolinate => NAD (M00912)

Enzymes
- tryptophan 2,3-dioxygenase (EC 1.13.11.11)
- indoleamine 2,3-dioxygenase (EC 1.13.11.52)

Orthologs
- tryptophan 2,3-dioxygenase (TDO2, kynA, K00453): human TDO2
- indoleamine 2,3-dioxygenase (IDO, INDO, K00463): human IDO2, IDO1; budding yeast BNA2

Cross-references
- RHEA: 24539
